# ELF1
Organism: Homo sapiens
Identifier: P32519
Protein name: ETS-related transcription factor Elf-1

Regulation collected from pathway and interaction resources:
ATM (Serine-protein kinase ATM) acts on ELF1 [SPIKE; PMID 17525332]
PPP2CA (Serine/threonine-protein phosphatase 2A catalytic subunit alpha isoform) inhibits ELF1 [DEPOD, SIGNOR; PMID 18714041]
PPP2CB (Serine/threonine-protein phosphatase 2A catalytic subunit beta isoform) inhibits ELF1 [DEPOD, SIGNOR; PMID 18714041]
FOXP3 (Forkhead box protein P3) regulates transcription of ELF1 [HTRIdb; PMID 20554955]
RB1 (Retinoblastoma-associated protein) induces transcription of ELF1 [TRRUST; PMID 7702750]
hsa-miR-330 targets the mRNA of ELF1 [miRTarBase; PMID 34201504]
hsa-miR-450b-5p targets the mRNA of ELF1 [miRTarBase; PMID 34201504]
hsa-miR-877 targets the mRNA of ELF1 [miRecords; PMID 21914725]
hsa-miR-877* targets the mRNA of ELF1 [miRecords; PMID 21914725]
Dephosphorylation at Thr231 by PPP2CA [DEPOD, SIGNOR; PMID 18714041]; PPP2CB [DEPOD, SIGNOR; PMID 18714041]
Phosphorylation at Thr231 by PPP2CA [SIGNOR; PMID 18714041]; PPP2CB [SIGNOR; PMID 18714041]
Binding partners, no direction known: HMGA1 [HPRD, InnateDB; PMID 7862168]; NFKB1 [BioGRID, HINT, HPRD, InnateDB; PMID 7862168, 9094628]; NFYB [HPRD, SPIKE; PMID 9668064, 16189514]; RB1 [DIP, ELM, HPRD, LMPID, SPIKE; PMID 8493578, 16189514]; REL [HINT, HPRD, InnateDB; PMID 7862168, 9094628]

Intercellular roles and location: intracellular